Category: Proteomics identification (part 4 of 5)
Organism: Homo sapiens
Source: UniProt keyword, keyword

Members (17476):
1. PDXDC2P, PDXK, PDXP, PDYN, PDZD11, PDZD2, PDZD4, PDZD7, PDZD8, PDZK1, PDZK1IP1, PDZRN3, PDZRN4, PEA15, PEAK1, PEAK3, PEAR1, PEBP1, PEBP4, PECAM1, PECR, PEDS1, PEF1, PEG10, PEG3, PELI1, PELI2, PELI3, PELO, PELP1, PEMT, PENK, PEPD, PER1, PER2, PER3, PERM1, PERP, PES1, PET100, PET117, PEX1, PEX10, PEX11A, PEX11B, PEX11G, PEX12, PEX13, PEX14, PEX16
2. PEX19, PEX2, PEX26, PEX3, PEX39, PEX5, PEX5L, PEX6, PEX7, PF4, PF4V1, PFAS, PFDN1, PFDN2, PFDN4, PFDN5, PFDN6, PFKFB1, PFKFB2, PFKFB3, PFKFB4, PFKL, PFKM, PFKP, PFN1, PFN2, PFN3, PFN4, PGA3, PGA5, PGAM1, PGAM2, PGAM4, PGAM5, PGAP1, PGAP2, PGAP3, PGAP4, PGAP6, PGBD1, PGBD2, PGBD4, PGBD5, PGC, PGCKA1, PGD, PGF, PGGHG, PGGT1B, PGK1
3. PGK2, PGLS, PGLYRP1, PGLYRP2, PGLYRP3, PGLYRP4, PGM1, PGM2, PGM2L1, PGM3, PGM5, PGP, PGPEP1, PGR, PGRMC1, PGRMC2, PGS1, PHACTR1, PHACTR2, PHACTR3, PHACTR4, PHAF1, PHAX, PHB1, PHB2, PHC1, PHC2, PHC3, PHETA1, PHETA2, PHEX, PHF1, PHF10, PHF11, PHF12, PHF13, PHF14, PHF19, PHF2, PHF20, PHF20L1, PHF21A, PHF21B, PHF23, PHF24, PHF3, PHF5A, PHF6, PHF7, PHF8
4. PHGDH, PHGR1, PHIP, PHKA1, PHKA2, PHKB, PHKG1, PHKG2, PHLDA1, PHLDA2, PHLDA3, PHLDB1, PHLDB2, PHLDB3, PHLPP1, PHLPP2, PHOSPHO1, PHOSPHO2, PHOX2A, PHOX2B, PHPT1, PHRF1, PHTF1, PHTF2, PHYH, PHYHD1, PHYHIP, PHYHIPL, PHYKPL, PI15, PI16, PI3, PI4K2A, PI4K2B, PI4KA, PI4KB, PIANP, PIAS1, PIAS2, PIAS3, PIAS4, PIBF1, PICALM, PICK1, PID1, PIDD1, PIERCE1, PIERCE2, PIEZO1, PIEZO2
5. PIF1, PIGA, PIGB, PIGBOS1, PIGC, PIGG, PIGH, PIGK, PIGL, PIGM, PIGN, PIGO, PIGP, PIGQ, PIGR, PIGS, PIGT, PIGU, PIGV, PIGW, PIGX, PIGZ, PIH1D1, PIH1D2, PIK3AP1, PIK3C2A, PIK3C2B, PIK3C2G, PIK3C3, PIK3CA, PIK3CB, PIK3CD, PIK3CG, PIK3IP1, PIK3R1, PIK3R2, PIK3R3, PIK3R4, PIK3R5, PIK3R6, PIKFYVE, PILRA, PILRB, PIM1, PIM2, PIM3, PIMREG, PIN1, PIN4, PINK1
6. PINLYP, PINX1, PIP, PIP4K2A, PIP4K2B, PIP4K2C, PIP4P1, PIP4P2, PIP5K1A, PIP5K1B, PIP5K1C, PIP5KL1, PIPOX, PIPSL, PIR, PIRT, PISD, PITHD1, PITPNA, PITPNB, PITPNC1, PITPNM1, PITPNM2, PITPNM3, PITRM1, PITX1, PITX2, PITX3, PIWIL1, PIWIL2, PIWIL3, PIWIL4, PJA1, PJA2, PJVK, PKD1, PKD1L1, PKD2, PKD2L2, PKDCC, PKDREJ, PKHD1, PKHD1L1, PKIA, PKIB, PKIG, PKLR, PKM, PKMYT1, PKN1
7. PKN2, PKN3, PKNOX1, PKNOX2, PKP1, PKP2, PKP3, PKP4, PLA1A, PLA2G10, PLA2G12A, PLA2G12B, PLA2G15, PLA2G1B, PLA2G2A, PLA2G2D, PLA2G3, PLA2G4A, PLA2G4B, PLA2G4C, PLA2G4D, PLA2G4E, PLA2G4F, PLA2G5, PLA2G6, PLA2G7, PLA2R1, PLAA, PLAAT2, PLAAT3, PLAAT4, PLAAT5, PLAC1, PLAC8, PLAC9, PLAG1, PLAGL1, PLAGL2, PLAT, PLAU, PLAUR, PLB1, PLBD1, PLBD2, PLCB1, PLCB2, PLCB3, PLCB4, PLCD1, PLCD3
8. PLCD4, PLCE1, PLCG1, PLCG2, PLCH1, PLCH2, PLCL1, PLCL2, PLCXD1, PLCXD2, PLCXD3, PLCZ1, PLD1, PLD2, PLD3, PLD4, PLD5, PLD6, PLEC, PLEK, PLEK2, PLEKHA1, PLEKHA2, PLEKHA3, PLEKHA4, PLEKHA5, PLEKHA6, PLEKHA7, PLEKHA8, PLEKHB1, PLEKHB2, PLEKHD1, PLEKHF1, PLEKHF2, PLEKHG1, PLEKHG2, PLEKHG3, PLEKHG4, PLEKHG4B, PLEKHG5, PLEKHG6, PLEKHG7, PLEKHH1, PLEKHH2, PLEKHH3, PLEKHJ1, PLEKHM1, PLEKHM2, PLEKHM3, PLEKHN1
9. PLEKHO1, PLEKHO2, PLEKHS1, PLG, PLGLA, PLGLB1, PLGRKT, PLIN1, PLIN2, PLIN3, PLIN4, PLIN5, PLK1, PLK2, PLK3, PLK4, PLK5, PLLP, PLN, PLOD1, PLOD2, PLOD3, PLP1, PLP2, PLPBP, PLPP1, PLPP2, PLPP3, PLPP4, PLPP5, PLPP6, PLPP7, PLPPR1, PLPPR2, PLPPR3, PLPPR4, PLPPR5, PLRG1, PLS1, PLS3, PLSCR1, PLSCR2, PLSCR3, PLSCR4, PLTP, PLVAP, PLXDC1, PLXDC2, PLXNA1, PLXNA2
10. PLXNA3, PLXNA4, PLXNB1, PLXNB2, PLXNB3, PLXNC1, PLXND1, PM20D1, PM20D2, PMAIP1, PMCH, PMEL, PMEPA1, PMF1, PMFBP1, PML, PMM1, PMM2, PMP2, PMP22, PMPCA, PMPCB, PMS1, PMS2, PMS2CL, PMVK, PNCK, PNISR, PNKD, PNKP, PNLDC1, PNLIP, PNLIPRP1, PNLIPRP2, PNLIPRP3, PNMA1, PNMA2, PNMA3, PNMA5, PNMA6A, PNMA6E, PNMA6F, PNMA8A, PNMA8B, PNMA8C, PNMT, PNN, PNO1, PNOC, PNP
11. PNPLA2, PNPLA3, PNPLA4, PNPLA6, PNPLA7, PNPLA8, PNPO, PNPT1, PNRC1, PNRC2, POC1A, POC1B, POC5, PODN, PODNL1, PODXL, PODXL2, POF1B, POFUT1, POFUT2, POGK, POGLUT1, POGLUT2, POGLUT3, POGZ, POLA1, POLA2, POLB, POLD1, POLD2, POLD3, POLD4, POLDIP2, POLDIP3, POLE, POLE2, POLE3, POLE4, POLG, POLG2, POLGARF, POLH, POLI, POLK, POLL, POLM, POLN, POLQ, POLR1A, POLR1B
12. POLR1C, POLR1D, POLR1E, POLR1F, POLR1G, POLR1H, POLR2A, POLR2B, POLR2C, POLR2D, POLR2E, POLR2F, POLR2G, POLR2H, POLR2I, POLR2J, POLR2K, POLR2L, POLR2M, POLR3A, POLR3B, POLR3C, POLR3D, POLR3E, POLR3F, POLR3G, POLR3GL, POLR3H, POLR3K, POLRMT, POM121, POM121B, POM121C, POM121L12, POM121L2, POMC, POMGNT1, POMGNT2, POMK, POMP, POMT1, POMT2, PON1, PON2, PON3, POP1, POP4, POP5, POP7, POPDC1
13. POPDC2, POR, PORCN, POSTN, POT1, POTEE, POTEF, POTEI, POTEJ, POTEKP, POU1F1, POU2AF1, POU2F1, POU2F2, POU2F3, POU3F1, POU3F2, POU3F3, POU3F4, POU4F1, POU4F2, POU5F1, POU5F2, POU6F1, POU6F2, PP2D1, PPA1, PPA2, PPAN, PPARA, PPARD, PPARG, PPARGC1A, PPARGC1B, PPAT, PPBP, PPCDC, PPCS, PPDPF, PPEF1, PPEF2, PPFIA1, PPFIA2, PPFIA3, PPFIA4, PPFIBP1, PPFIBP2, PPHLN1, PPIA, PPIAL4A
14. PPIAL4G, PPIAL4H, PPIB, PPIC, PPID, PPIE, PPIF, PPIG, PPIH, PPIL1, PPIL2, PPIL3, PPIL4, PPIL6, PPIP5K1, PPIP5K2, PPL, PPM1A, PPM1B, PPM1D, PPM1E, PPM1F, PPM1G, PPM1H, PPM1J, PPM1K, PPM1L, PPM1M, PPME1, PPOX, PPP1CA, PPP1CB, PPP1CC, PPP1R10, PPP1R11, PPP1R12A, PPP1R12B, PPP1R12C, PPP1R13B, PPP1R13L, PPP1R14A, PPP1R14B, PPP1R14C, PPP1R14D, PPP1R15A, PPP1R15B, PPP1R16A, PPP1R16B, PPP1R17, PPP1R18
15. PPP1R1A, PPP1R1B, PPP1R1C, PPP1R2, PPP1R21, PPP1R26, PPP1R27, PPP1R2B, PPP1R2C, PPP1R2P1, PPP1R35, PPP1R36, PPP1R37, PPP1R3A, PPP1R3B, PPP1R3C, PPP1R3D, PPP1R3E, PPP1R3F, PPP1R3G, PPP1R7, PPP1R8, PPP1R9A, PPP1R9B, PPP2CA, PPP2CB, PPP2R1A, PPP2R1B, PPP2R2A, PPP2R2B, PPP2R2C, PPP2R2D, PPP2R3A, PPP2R3B, PPP2R3C, PPP2R5A, PPP2R5B, PPP2R5C, PPP2R5D, PPP2R5E, PPP3CA, PPP3CB, PPP3CC, PPP3R1, PPP3R2, PPP4C, PPP4R1, PPP4R1L, PPP4R2, PPP4R3A
16. PPP4R3B, PPP4R3C, PPP4R4, PPP5C, PPP6C, PPP6R1, PPP6R2, PPP6R3, PPRC1, PPT1, PPT2, PPTC7, PPWD1, PPY, PQBP1, PRADC1, PRAF2, PRAG1, PRAM1, PRAME, PRAP1, PRB1, PRB2, PRB3, PRB4, PRC1, PRCC, PRCP, PRDM1, PRDM10, PRDM11, PRDM13, PRDM14, PRDM15, PRDM16, PRDM2, PRDM4, PRDM5, PRDM6, PRDM8, PRDX1, PRDX2, PRDX3, PRDX4, PRDX5, PRDX6, PREB, PRELID1, PRELID2, PRELID3A
17. PRELID3B, PRELP, PREP, PREPL, PREX1, PREX2, PRF1, PRG2, PRG3, PRG4, PRH2, PRICKLE1, PRICKLE2, PRICKLE3, PRIM1, PRIM2, PRIMA1, PRIMPOL, PRKAA1, PRKAA2, PRKAB1, PRKAB2, PRKACA, PRKACB, PRKACG, PRKAG1, PRKAG2, PRKAG3, PRKAR1A, PRKAR1B, PRKAR2A, PRKAR2B, PRKCA, PRKCB, PRKCD, PRKCE, PRKCG, PRKCH, PRKCI, PRKCQ, PRKCSH, PRKCZ, PRKD1, PRKD2, PRKD3, PRKDC, PRKG1, PRKG2, PRKN, PRKRA
18. PRKRIP1, PRKX, PRL, PRLR, PRM2, PRM3, PRMT1, PRMT2, PRMT3, PRMT5, PRMT6, PRMT7, PRMT8, PRMT9, PRND, PRNP, PROB1, PROC, PROCA1, PROCR, PRODH, PRODH2, PROKR1, PROM1, PROM2, PRORP, PROS1, PROSER1, PROSER2, PROSER3, PROX1, PROZ, PRP4K, PRPF18, PRPF19, PRPF3, PRPF31, PRPF38A, PRPF38B, PRPF39, PRPF4, PRPF40A, PRPF40B, PRPF6, PRPF8, PRPH, PRPH2, PRPS1, PRPS1L1, PRPS2
19. PRPSAP1, PRPSAP2, PRR11, PRR12, PRR13, PRR14, PRR14L, PRR15, PRR15L, PRR16, PRR18, PRR22, PRR27, PRR29, PRR3, PRR30, PRR33, PRR35, PRR36, PRR4, PRR5, PRR5L, PRR7, PRR9, PRRC1, PRRC2A, PRRC2B, PRRC2C, PRRG1, PRRG2, PRRG3, PRRG4, PRRT1, PRRT1B, PRRT2, PRRT3, PRRT4, PRRX1, PRRX2, PRSS1, PRSS12, PRSS16, PRSS2, PRSS21, PRSS22, PRSS23, PRSS27, PRSS3, PRSS33, PRSS35
20. PRSS36, PRSS37, PRSS38, PRSS3P2, PRSS41, PRSS50, PRSS53, PRSS54, PRSS55, PRSS56, PRSS57, PRSS58, PRSS8, PRTFDC1, PRTG, PRTN3, PRUNE1, PRUNE2, PRX, PRXL2A, PRXL2B, PRXL2C, PSAP, PSAPL1, PSAT1, PSCA, PSD, PSD2, PSD3, PSD4, PSEN1, PSEN2, PSENEN, PSG1, PSG11, PSG2, PSG3, PSG4, PSG5, PSG6, PSG7, PSG8, PSG9, PSIP1, PSKH1, PSMA1, PSMA2, PSMA3, PSMA4, PSMA5
21. PSMA6, PSMA7, PSMA8, PSMB1, PSMB10, PSMB11, PSMB2, PSMB3, PSMB4, PSMB5, PSMB6, PSMB7, PSMB8, PSMB9, PSMC1, PSMC2, PSMC3, PSMC3IP, PSMC4, PSMC5, PSMC6, PSMD1, PSMD10, PSMD11, PSMD12, PSMD13, PSMD14, PSMD2, PSMD3, PSMD4, PSMD5, PSMD6, PSMD7, PSMD8, PSMD9, PSME1, PSME2, PSME3, PSME3IP1, PSME4, PSMF1, PSMG1, PSMG2, PSMG3, PSMG4, PSORS1C2, PSPC1, PSPH, PSPHP1, PSRC1
22. PSTK, PSTPIP1, PSTPIP2, PTAFR, PTAR1, PTBP1, PTBP2, PTBP3, PTCD1, PTCD2, PTCD3, PTCH1, PTCHD1, PTCHD4, PTDSS1, PTDSS2, PTEN, PTER, PTF1A, PTGDR, PTGDR2, PTGDS, PTGER2, PTGER3, PTGER4, PTGES, PTGES2, PTGES3, PTGES3L, PTGFR, PTGFRN, PTGIR, PTGIS, PTGR1, PTGR2, PTGR3, PTGS1, PTGS2, PTH, PTH1R, PTHLH, PTK2, PTK2B, PTK6, PTK7, PTMA, PTMS, PTN, PTOV1, PTP4A1
23. PTP4A2, PTP4A3, PTPA, PTPDC1, PTPMT1, PTPN1, PTPN11, PTPN12, PTPN13, PTPN14, PTPN18, PTPN2, PTPN20, PTPN21, PTPN22, PTPN23, PTPN3, PTPN4, PTPN5, PTPN6, PTPN7, PTPN9, PTPRA, PTPRB, PTPRC, PTPRCAP, PTPRD, PTPRE, PTPRF, PTPRG, PTPRH, PTPRJ, PTPRK, PTPRM, PTPRN, PTPRN2, PTPRO, PTPRQ, PTPRR, PTPRS, PTPRT, PTPRU, PTPRZ1, PTRH1, PTRH2, PTRHD1, PTS, PTTG1, PTTG1IP, PTTG1IP2
24. PTX3, PUDP, PUF60, PUM1, PUM2, PUM3, PURA, PURB, PURG, PUS1, PUS10, PUS3, PUS7, PUS7L, PUSL1, PVALB, PVR, PVRIG, PWP1, PWP2, PWWP2A, PWWP2B, PWWP3A, PWWP3B, PWWP4, PXDC1, PXDN, PXDNL, PXK, PXMP2, PXMP4, PXN, PXYLP1, PYCARD, PYCR1, PYCR2, PYCR3, PYDC1, PYGB, PYGL, PYGM, PYGO1, PYGO2, PYHIN1, PYM1, PYROXD1, PYROXD2, PYURF, PYY, PZP
25. Q56UQ5, Q6ZSR9, Q6ZUG5, Q8N1X5, Q8N7P7, Q8NA96, Q96MT0, Q9UF83, QARS1, QDPR, QKI, QNG1, QPCT, QPCTL, QPRT, QRICH1, QRICH2, QRSL1, QSER1, QSOX1, QSOX2, QTRT1, QTRT2, R3HCC1, R3HCC1L, R3HDM1, R3HDM2, R3HDM4, RAB10, RAB11A, RAB11B, RAB11FIP1, RAB11FIP2, RAB11FIP3, RAB11FIP4, RAB11FIP5, RAB12, RAB13, RAB14, RAB15, RAB17, RAB18, RAB19, RAB1A, RAB1B, RAB1C, RAB20, RAB21, RAB22A, RAB23
26. RAB24, RAB25, RAB26, RAB27A, RAB27B, RAB28, RAB29, RAB2A, RAB2B, RAB30, RAB31, RAB32, RAB33A, RAB33B, RAB34, RAB35, RAB36, RAB37, RAB38, RAB39A, RAB39B, RAB3A, RAB3B, RAB3C, RAB3D, RAB3GAP1, RAB3GAP2, RAB3IL1, RAB3IP, RAB40B, RAB40C, RAB41, RAB42, RAB43, RAB44, RAB4A, RAB4B, RAB5A, RAB5B, RAB5C, RAB5IF, RAB6A, RAB6B, RAB6D, RAB7A, RAB7B, RAB8A, RAB8B, RAB9A, RAB9B
27. RABAC1, RABEP1, RABEP2, RABEPK, RABGAP1, RABGAP1L, RABGEF1, RABGGTA, RABGGTB, RABIF, RABL2A, RABL2B, RABL3, RABL6, RAC1, RAC2, RAC3, RACGAP1, RACK1, RAD1, RAD17, RAD18, RAD21, RAD21L1, RAD23A, RAD23B, RAD50, RAD51, RAD51AP1, RAD51AP2, RAD51B, RAD51C, RAD51D, RAD52, RAD54B, RAD54L, RAD54L2, RAD9A, RAD9B, RADIL, RADX, RAE1, RAET1E, RAET1G, RAF1, RAG1, RAI1, RAI14, RAI2, RALA
28. RALB, RALBP1, RALGAPA1, RALGAPA2, RALGAPB, RALGDS, RALGPS1, RALGPS2, RALY, RALYL, RAMAC, RAMP1, RAMP2, RAMP3, RAN, RANBP1, RANBP10, RANBP17, RANBP2, RANBP3, RANBP3L, RANBP6, RANBP9, RANGAP1, RANGRF, RAP1A, RAP1B, RAP1BL, RAP1GAP, RAP1GAP2, RAP1GDS1, RAP2A, RAP2B, RAP2C, RAPGEF1, RAPGEF2, RAPGEF3, RAPGEF4, RAPGEF5, RAPGEF6, RAPGEFL1, RAPH1, RAPSN, RARA, RARG, RARRES1, RARRES2, RARS1, RARS2, RASA1
29. RASA2, RASA3, RASA4, RASA4B, RASAL1, RASAL2, RASAL3, RASD1, RASD2, RASEF, RASGEF1A, RASGEF1B, RASGEF1C, RASGRF1, RASGRF2, RASGRP1, RASGRP2, RASGRP3, RASGRP4, RASIP1, RASL10B, RASL11A, RASL11B, RASL12, RASSF1, RASSF10, RASSF2, RASSF3, RASSF4, RASSF5, RASSF6, RASSF7, RASSF8, RASSF9, RAVER1, RAVER2, RAX, RAX2, RB1, RB1CC1, RBAK, RBBP4, RBBP5, RBBP6, RBBP7, RBBP8, RBBP8NL, RBBP9, RBCK1, RBFA
30. RBFOX1, RBFOX2, RBFOX3, RBIS, RBKS, RBL1, RBL2, RBM10, RBM11, RBM12, RBM12B, RBM14, RBM15, RBM15B, RBM17, RBM18, RBM19, RBM20, RBM22, RBM23, RBM24, RBM25, RBM26, RBM27, RBM28, RBM3, RBM33, RBM34, RBM38, RBM39, RBM4, RBM41, RBM42, RBM43, RBM44, RBM45, RBM46, RBM47, RBM48, RBM4B, RBM5, RBM6, RBM7, RBM8A, RBMS1, RBMS2, RBMS3, RBMX, RBMX2, RBMXL1
31. RBMXL2, RBMXL3, RBP1, RBP2, RBP3, RBP4, RBP5, RBP7, RBPJ, RBPJL, RBPMS, RBPMS2, RBSN, RBX1, RC3H1, RC3H2, RCAN1, RCAN2, RCAN3, RCBTB1, RCBTB2, RCC1, RCC1L, RCC2, RCCD1, RCE1, RCHY1, RCL1, RCN1, RCN2, RCN3, RCOR1, RCOR2, RCOR3, RCSD1, RCVRN, RD3, RDH10, RDH11, RDH12, RDH13, RDH14, RDH16, RDH5, RDH8, RDM1, RDX, REC114, REC8, RECK
32. RECQL, RECQL4, RECQL5, REDIC1, REEP1, REEP2, REEP3, REEP4, REEP5, REEP6, REG1A, REG1B, REG3A, REG3G, REG4, REL, RELA, RELB, RELCH, RELL1, RELL2, RELN, RELT, REM1, REM2, REN, RENBP, REP15, REPIN1, REPS1, REPS2, RER1, RERE, RERG, RESF1, REST, RET, RETN, RETREG1, RETREG2, RETREG3, RETSAT, REV1, REV3L, REX1BD, REXO1, REXO1L1P, REXO2, REXO4, REXO5
33. RFC1, RFC2, RFC3, RFC4, RFC5, RFESD, RFFL, RFK, RFLNA, RFLNB, RFNG, RFPL4A, RFPL4B, RFT1, RFTN1, RFTN2, RFWD3, RFX1, RFX2, RFX3, RFX4, RFX5, RFX6, RFX7, RFXANK, RFXAP, RGCC, RGL1, RGL2, RGL3, RGL4, RGMA, RGMB, RGN, RGP1, RGPD2, RGPD3, RGPD4, RGPD6, RGPD8, RGR, RGS1, RGS10, RGS12, RGS13, RGS14, RGS16, RGS17, RGS18, RGS19
34. RGS2, RGS20, RGS22, RGS3, RGS4, RGS5, RGS6, RGS7, RGS7BP, RGS8, RGS9, RGS9BP, RGSL1, RHAG, RHBDD1, RHBDD2, RHBDD3, RHBDF1, RHBDF2, RHBDL1, RHBDL2, RHBDL3, RHCE, RHCG, RHD, RHEB, RHEBL1, RHEX, RHNO1, RHO, RHOA, RHOB, RHOBTB1, RHOBTB2, RHOBTB3, RHOC, RHOD, RHOF, RHOG, RHOH, RHOJ, RHOQ, RHOT1, RHOT2, RHOU, RHOV, RHOXF1, RHOXF2, RHOXF2B, RHPN1
35. RHPN2, RHPN2P1, RIBC1, RIBC2, RIC1, RIC3, RIC8A, RIC8B, RICTOR, RIDA, RIF1, RIGI, RIIAD1, RILP, RILPL1, RILPL2, RIMBP2, RIMBP3, RIMKLA, RIMKLB, RIMOC1, RIMS1, RIMS2, RIMS3, RIMS4, RIN1, RIN2, RIN3, RING1, RINL, RINT1, RIOK1, RIOK2, RIOK3, RIOX1, RIOX2, RIPK1, RIPK2, RIPK3, RIPK4, RIPOR1, RIPOR2, RIPOR3, RIPPLY2, RIPPLY3, RIT1, RIT2, RITA1, RLBP1, RLF
36. RLIG1, RLIM, RLN1, RLN2, RMC1, RMDN1, RMDN2, RMDN3, RMI1, RMI2, RMND1, RMND5A, RMND5B, RNASE1, RNASE10, RNASE11, RNASE12, RNASE13, RNASE2, RNASE3, RNASE4, RNASE6, RNASE7, RNASEH1, RNASEH2A, RNASEH2B, RNASEH2C, RNASEK, RNASEL, RNASET2, RND1, RND2, RND3, RNF10, RNF103, RNF11, RNF111, RNF112, RNF113A, RNF113B, RNF114, RNF115, RNF121, RNF122, RNF123, RNF125, RNF126, RNF128, RNF13, RNF130
37. RNF133, RNF135, RNF138, RNF139, RNF14, RNF141, RNF144A, RNF144B, RNF145, RNF146, RNF148, RNF149, RNF150, RNF151, RNF152, RNF157, RNF166, RNF167, RNF168, RNF169, RNF17, RNF170, RNF180, RNF181, RNF182, RNF185, RNF186, RNF187, RNF19A, RNF19B, RNF2, RNF20, RNF207, RNF208, RNF212B, RNF213, RNF214, RNF216, RNF217, RNF220, RNF222, RNF223, RNF228, RNF24, RNF25, RNF26, RNF31, RNF34, RNF38, RNF39
38. RNF4, RNF40, RNF41, RNF43, RNF44, RNF5, RNF6, RNF7, RNF8, RNFT1, RNFT2, RNGTT, RNH1, RNLS, RNMT, RNPC3, RNPEP, RNPEPL1, RNPS1, RO60, ROBO1, ROBO2, ROBO3, ROBO4, ROCK1, ROCK2, ROGDI, ROM1, ROMO1, ROPN1, ROPN1B, ROPN1L, ROR1, ROR2, RORA, RORB, RORC, ROS1, RP1, RP1L1, RP2, RP9, RPA1, RPA2, RPA3, RPA4, RPAIN, RPAP1, RPAP2, RPAP3
39. RPE, RPE65, RPEL1, RPF1, RPF2, RPGR, RPGRIP1, RPGRIP1L, RPH3A, RPH3AL, RPIA, RPL10, RPL10A, RPL10L, RPL11, RPL12, RPL13, RPL13A, RPL14, RPL15, RPL17, RPL18, RPL18A, RPL19, RPL21, RPL22, RPL22L1, RPL23, RPL23A, RPL24, RPL26, RPL26L1, RPL27, RPL27A, RPL28, RPL29, RPL3, RPL30, RPL31, RPL32, RPL34, RPL35, RPL35A, RPL36, RPL36A, RPL36AL, RPL37, RPL37A, RPL38, RPL39
40. RPL39L, RPL3L, RPL4, RPL5, RPL6, RPL7, RPL7A, RPL7L1, RPL8, RPL9P8, RPLP0, RPLP0P6, RPLP1, RPLP2, RPN1, RPN2, RPP14, RPP21, RPP25, RPP25L, RPP30, RPP38, RPP40, RPRD1A, RPRD1B, RPRD2, RPRM, RPS10, RPS10P5, RPS11, RPS12, RPS13, RPS14, RPS15, RPS15A, RPS16, RPS17, RPS18, RPS19, RPS19BP1, RPS2, RPS20, RPS21, RPS23, RPS24, RPS25, RPS26, RPS27, RPS27A, RPS27L
41. RPS28, RPS29, RPS3, RPS3A, RPS4X, RPS4Y1, RPS4Y2, RPS5, RPS6, RPS6KA1, RPS6KA2, RPS6KA3, RPS6KA4, RPS6KA5, RPS6KA6, RPS6KB1, RPS6KB2, RPS6KC1, RPS6KL1, RPS7, RPS8, RPS9, RPSA, RPSA2, RPTN, RPTOR, RPUSD1, RPUSD2, RPUSD3, RPUSD4, RRAD, RRAGA, RRAGB, RRAGC, RRAGD, RRAS, RRAS2, RRBP1, RREB1, RRH, RRM1, RRM2, RRM2B, RRN3, RRN3P2, RRP1, RRP12, RRP15, RRP1B, RRP36
42. RRP7A, RRP8, RRP9, RRS1, RS1, RSAD1, RSAD2, RSBN1, RSBN1L, RSC1A1, RSF1, RSL1D1, RSL24D1, RSPH1, RSPH10B2, RSPH14, RSPH3, RSPH4A, RSPH6A, RSPH9, RSPO1, RSPO2, RSPO3, RSPRY1, RSRC1, RSRC2, RSRP1, RSU1, RTBDN, RTCA, RTCB, RTEL1, RTF1, RTF2, RTKN, RTKN2, RTL1, RTL10, RTL5, RTL6, RTL8A, RTL8B, RTL8C, RTL9, RTN1, RTN2, RTN3, RTN4, RTN4IP1, RTN4R
43. RTN4RL1, RTN4RL2, RTP1, RTP3, RTP4, RTRAF, RTTN, RUBCN, RUBCNL, RUFY1, RUFY2, RUFY3, RUFY4, RUNDC1, RUNDC3A, RUNDC3B, RUNX1, RUNX1T1, RUNX2, RUNX3, RUSC1, RUSC2, RUSF1, RUVBL1, RUVBL2, RWDD1, RWDD2A, RWDD2B, RWDD3, RWDD4, RXFP1, RXRA, RXRB, RXRG, RXYLT1, RYBP, RYK, RYR1, RYR2, RYR3, S100A1, S100A10, S100A11, S100A12, S100A13, S100A14, S100A16, S100A2, S100A3, S100A4
44. S100A6, S100A7, S100A7A, S100A8, S100A9, S100B, S100G, S100P, S100PBP, S1PR1, S1PR2, S1PR3, S1PR4, S1PR5, SAA1, SAA2, SAA4, SAAL1, SAC3D1, SACM1L, SACS, SAE1, SAFB, SAFB2, SAG, SAGE1, SALL1, SALL2, SALL3, SALL4, SAMD1, SAMD10, SAMD11, SAMD12, SAMD13, SAMD14, SAMD15, SAMD3, SAMD4A, SAMD4B, SAMD5, SAMD7, SAMD8, SAMD9, SAMD9L, SAMHD1, SAMM50, SAMSN1, SAMTOR, SANBR
45. SAP130, SAP18, SAP25, SAP30, SAP30BP, SAP30L, SAPCD2, SAR1A, SAR1B, SARAF, SARDH, SARG, SARM1, SARNP, SARS1, SARS2, SART1, SART3, SASH1, SASH3, SASS6, SAT1, SAT2, SATB1, SATB2, SATL1, SAV1, SAXO1, SAXO2, SAXO3, SAXO4, SAXO5, SAYSD1, SBDS, SBF1, SBF2, SBK1, SBK2, SBK3, SBNO1, SBNO2, SBSN, SBSPON, SC5D, SCAF1, SCAF11, SCAF4, SCAF8, SCAI, SCAMP1
46. SCAMP2, SCAMP3, SCAMP4, SCAMP5, SCAND1, SCAND3, SCAP, SCAPER, SCARA3, SCARA5, SCARB1, SCARB2, SCARF1, SCARF2, SCART1, SCCPDH, SCD, SCD5, SCEL, SCFD1, SCFD2, SCG2, SCG3, SCG5, SCGB1A1, SCGB1D1, SCGB1D2, SCGB2A1, SCGB2A2, SCGB3A1, SCGB3A2, SCGN, SCIMP, SCIN, SCLT1, SCLY, SCMH1, SCML1, SCML2, SCML4, SCN1A, SCN1B, SCN2A, SCN2B, SCN3A, SCN3B, SCN4A, SCN4B, SCN5A, SCN7A
47. SCN8A, SCN9A, SCNM1, SCNN1A, SCNN1B, SCNN1D, SCNN1G, SCO1, SCO2, SCOC, SCP2, SCPEP1, SCRG1, SCRIB, SCRN1, SCRN2, SCRN3, SCRT1, SCRT2, SCT, SCTR, SCUBE1, SCUBE2, SCUBE3, SCX, SCYGR2, SCYGR6, SCYL1, SCYL2, SCYL3, SDAD1, SDC1, SDC2, SDC3, SDC4, SDCBP, SDCBP2, SDCCAG8, SDE2, SDF2, SDF2L1, SDF4, SDHA, SDHAF1, SDHAF2, SDHAF3, SDHAF4, SDHB, SDHC, SDHD
48. SDK1, SDK2, SDR16C5, SDR39U1, SDR42E1, SDR9C7, SDS, SDSL, SEC11A, SEC11C, SEC13, SEC14L1, SEC14L2, SEC14L3, SEC14L4, SEC14L5, SEC16A, SEC16B, SEC22A, SEC22B, SEC22C, SEC23A, SEC23B, SEC23IP, SEC24A, SEC24B, SEC24C, SEC24D, SEC31A, SEC61A1, SEC61A2, SEC61B, SEC61G, SEC62, SEC63, SECISBP2, SECISBP2L, SECTM1, SEH1L, SEL1L, SEL1L2, SEL1L3, SELE, SELENBP1, SELENOF, SELENOH, SELENOI, SELENOK, SELENOM, SELENON
49. SELENOO, SELENOP, SELENOS, SELENOT, SELENOV, SELENOW, SELL, SELP, SELPLG, SEM1, SEMA3A, SEMA3B, SEMA3C, SEMA3D, SEMA3E, SEMA3F, SEMA3G, SEMA4A, SEMA4B, SEMA4C, SEMA4D, SEMA4F, SEMA4G, SEMA5A, SEMA5B, SEMA6A, SEMA6B, SEMA6C, SEMA6D, SEMA7A, SEMG1, SEMG2, SENP1, SENP2, SENP3, SENP5, SENP6, SENP7, SENP8, SEPHS1, SEPHS2, SEPSECS, SEPTIN1, SEPTIN10, SEPTIN11, SEPTIN12, SEPTIN14, SEPTIN2, SEPTIN3, SEPTIN4
50. SEPTIN5, SEPTIN6, SEPTIN7, SEPTIN8, SEPTIN9, SERAC1, SERBP1, SERF1A, SERF2, SERGEF, SERHL2, SERINC1, SERINC2, SERINC3, SERINC4, SERINC5, SERP1, SERPINA1, SERPINA10, SERPINA11, SERPINA12, SERPINA2, SERPINA3, SERPINA4, SERPINA5, SERPINA6, SERPINA7, SERPINA9, SERPINB1, SERPINB10, SERPINB11, SERPINB12, SERPINB13, SERPINB2, SERPINB3, SERPINB4, SERPINB5, SERPINB6, SERPINB7, SERPINB8, SERPINB9, SERPINC1, SERPIND1, SERPINE1, SERPINE2, SERPINE3, SERPINF1, SERPINF2, SERPING1, SERPINH1
51. SERPINI1, SERPINI2, SERTAD1, SERTAD2, SERTAD3, SERTAD4, SESN1, SESN2, SESN3, SESTD1, SET, SETBP1, SETD1A, SETD1B, SETD2, SETD3, SETD4, SETD5, SETD6, SETD7, SETD9, SETDB1, SETDB2, SETMAR, SETSIP, SETX, SEZ6, SEZ6L, SEZ6L2, SF1, SF3A1, SF3A2, SF3A3, SF3B1, SF3B2, SF3B3, SF3B4, SF3B5, SF3B6, SFI1, SFMBT1, SFMBT2, SFN, SFPQ, SFR1, SFRP1, SFRP2, SFRP4, SFRP5, SFSWAP
52. SFT2D1, SFT2D2, SFT2D3, SFTA2, SFTPA1, SFTPA2, SFTPB, SFTPC, SFTPD, SFXN1, SFXN2, SFXN3, SFXN4, SFXN5, SGCA, SGCB, SGCD, SGCE, SGCG, SGCZ, SGF29, SGIP1, SGK1, SGK2, SGK3, SGMS1, SGMS2, SGO1, SGO2, SGPL1, SGPP1, SGPP2, SGSH, SGSM1, SGSM2, SGSM3, SGTA, SGTB, SH2B1, SH2B2, SH2B3, SH2D1A, SH2D1B, SH2D2A, SH2D3A, SH2D3C, SH2D4A, SH2D4B, SH2D5, SH2D7
53. SH3BGR, SH3BGRL, SH3BGRL2, SH3BGRL3, SH3BP1, SH3BP2, SH3BP4, SH3BP5, SH3BP5L, SH3D19, SH3D21, SH3GL1, SH3GL2, SH3GL3, SH3GLB1, SH3GLB2, SH3KBP1, SH3PXD2A, SH3PXD2B, SH3RF1, SH3RF2, SH3RF3, SH3TC1, SH3TC2, SH3YL1, SHANK1, SHANK2, SHANK3, SHARPIN, SHB, SHBG, SHC1, SHC2, SHC3, SHC4, SHCBP1, SHCBP1L, SHD, SHE, SHF, SHFL, SHH, SHISA2, SHISA3, SHISA4, SHISA5, SHISA6, SHISA7, SHISA8, SHISA9
54. SHISAL2B, SHKBP1, SHLD1, SHLD2, SHLD3, SHMT1, SHMT2, SHOC1, SHOC2, SHOX, SHOX2, SHPK, SHPRH, SHQ1, SHROOM1, SHROOM2, SHROOM3, SHROOM4, SHTN1, SI, SIAE, SIAH1, SIAH2, SIDT1, SIDT2, SIGIRR, SIGLEC1, SIGLEC10, SIGLEC12, SIGLEC14, SIGLEC15, SIGLEC5, SIGLEC6, SIGLEC7, SIGLEC8, SIGLEC9, SIGMAR1, SIK1, SIK2, SIK3, SIKE1, SIL1, SIM1, SIM2, SIMC1, SIN3A, SIN3B, SINHCAF, SIPA1, SIPA1L1
55. SIPA1L2, SIPA1L3, SIRPA, SIRPB1, SIRPB2, SIRPD, SIRPG, SIRT1, SIRT2, SIRT3, SIRT4, SIRT5, SIRT6, SIRT7, SIT1, SIVA1, SIX1, SIX2, SIX3, SIX4, SIX5, SIX6, SIX6OS1, SKA1, SKA2, SKA3, SKAP1, SKAP2, SKI, SKIC2, SKIC3, SKIC8, SKIDA1, SKIL, SKOR1, SKOR2, SKP1, SKP2, SLA, SLA2, SLAIN1, SLAIN2, SLAMF1, SLAMF6, SLAMF7, SLAMF8, SLBP, SLC10A1, SLC10A2, SLC10A3
56. SLC10A4, SLC10A5, SLC10A6, SLC10A7, SLC11A1, SLC11A2, SLC12A1, SLC12A2, SLC12A3, SLC12A4, SLC12A5, SLC12A6, SLC12A7, SLC12A8, SLC12A9, SLC13A1, SLC13A2, SLC13A3, SLC13A4, SLC13A5, SLC14A1, SLC14A2, SLC15A1, SLC15A2, SLC15A3, SLC15A4, SLC16A1, SLC16A10, SLC16A12, SLC16A13, SLC16A14, SLC16A2, SLC16A3, SLC16A4, SLC16A5, SLC16A6, SLC16A7, SLC16A8, SLC16A9, SLC17A2, SLC17A3, SLC17A5, SLC17A6, SLC17A7, SLC17A8, SLC17A9, SLC18A1, SLC18A2, SLC18A3, SLC18B1
57. SLC19A1, SLC19A2, SLC19A3, SLC1A1, SLC1A2, SLC1A3, SLC1A4, SLC1A5, SLC1A6, SLC1A7, SLC20A1, SLC20A2, SLC22A1, SLC22A10, SLC22A11, SLC22A12, SLC22A13, SLC22A15, SLC22A16, SLC22A17, SLC22A2, SLC22A23, SLC22A3, SLC22A31, SLC22A4, SLC22A5, SLC22A6, SLC22A7, SLC22A8, SLC22A9, SLC23A1, SLC23A2, SLC23A3, SLC24A1, SLC24A2, SLC24A3, SLC24A4, SLC24A5, SLC25A1, SLC25A10, SLC25A11, SLC25A12, SLC25A13, SLC25A14, SLC25A15, SLC25A16, SLC25A17, SLC25A18, SLC25A19, SLC25A2
58. SLC25A20, SLC25A21, SLC25A22, SLC25A23, SLC25A24, SLC25A25, SLC25A26, SLC25A27, SLC25A28, SLC25A29, SLC25A3, SLC25A30, SLC25A31, SLC25A32, SLC25A33, SLC25A35, SLC25A36, SLC25A37, SLC25A38, SLC25A39, SLC25A4, SLC25A40, SLC25A41, SLC25A42, SLC25A43, SLC25A44, SLC25A45, SLC25A46, SLC25A47, SLC25A48, SLC25A5, SLC25A51, SLC25A52, SLC25A53, SLC25A6, SLC26A1, SLC26A11, SLC26A2, SLC26A3, SLC26A4, SLC26A5, SLC26A6, SLC26A7, SLC26A8, SLC26A9, SLC27A1, SLC27A2, SLC27A3, SLC27A4, SLC27A5
59. SLC27A6, SLC28A1, SLC28A2, SLC28A3, SLC29A1, SLC29A2, SLC29A3, SLC29A4, SLC2A1, SLC2A10, SLC2A11, SLC2A12, SLC2A13, SLC2A14, SLC2A2, SLC2A3, SLC2A4, SLC2A4RG, SLC2A5, SLC2A6, SLC2A8, SLC2A9, SLC30A1, SLC30A10, SLC30A2, SLC30A3, SLC30A4, SLC30A5, SLC30A6, SLC30A7, SLC30A8, SLC30A9, SLC31A1, SLC31A2, SLC32A1, SLC33A1, SLC34A1, SLC34A2, SLC34A3, SLC35A1, SLC35A2, SLC35A3, SLC35A4, SLC35A5, SLC35B1, SLC35B2, SLC35B3, SLC35B4, SLC35C1, SLC35C2
60. SLC35D1, SLC35D2, SLC35D3, SLC35E1, SLC35E2B, SLC35E4, SLC35F1, SLC35F2, SLC35F3, SLC35F5, SLC35F6, SLC35G1, SLC35G2, SLC36A1, SLC36A2, SLC36A4, SLC37A1, SLC37A2, SLC37A3, SLC37A4, SLC38A1, SLC38A10, SLC38A2, SLC38A3, SLC38A4, SLC38A5, SLC38A6, SLC38A7, SLC38A9, SLC39A1, SLC39A10, SLC39A11, SLC39A12, SLC39A13, SLC39A14, SLC39A2, SLC39A3, SLC39A4, SLC39A5, SLC39A6, SLC39A7, SLC39A8, SLC39A9, SLC3A1, SLC3A2, SLC40A1, SLC41A1, SLC41A2, SLC41A3, SLC43A1
61. SLC43A2, SLC43A3, SLC44A1, SLC44A2, SLC44A3, SLC44A4, SLC44A5, SLC45A1, SLC45A2, SLC45A3, SLC45A4, SLC46A1, SLC46A2, SLC46A3, SLC47A1, SLC47A2, SLC48A1, SLC49A3, SLC49A4, SLC4A1, SLC4A10, SLC4A11, SLC4A1AP, SLC4A2, SLC4A3, SLC4A4, SLC4A5, SLC4A7, SLC4A8, SLC50A1, SLC51A, SLC51B, SLC52A2, SLC52A3, SLC5A1, SLC5A10, SLC5A11, SLC5A12, SLC5A2, SLC5A3, SLC5A4, SLC5A5, SLC5A6, SLC5A7, SLC5A8, SLC5A9, SLC66A1, SLC66A2, SLC66A3, SLC67A1
62. SLC6A1, SLC6A11, SLC6A12, SLC6A13, SLC6A14, SLC6A15, SLC6A16, SLC6A17, SLC6A19, SLC6A2, SLC6A20, SLC6A3, SLC6A4, SLC6A5, SLC6A6, SLC6A7, SLC6A8, SLC6A9, SLC7A1, SLC7A10, SLC7A11, SLC7A14, SLC7A2, SLC7A3, SLC7A4, SLC7A5, SLC7A6, SLC7A6OS, SLC7A7, SLC7A8, SLC7A9, SLC8A1, SLC8A2, SLC8A3, SLC8B1, SLC9A1, SLC9A2, SLC9A3, SLC9A4, SLC9A5, SLC9A6, SLC9A7, SLC9A8, SLC9A9, SLC9B1, SLC9B2, SLC9C1, SLC9C2, SLCO1A2, SLCO1B1
63. SLCO1B3, SLCO1C1, SLCO2A1, SLCO2B1, SLCO3A1, SLCO4A1, SLCO4C1, SLCO5A1, SLCO6A1, SLF1, SLF2, SLFN11, SLFN12, SLFN13, SLFN14, SLFN5, SLFNL1, SLIRP, SLIT1, SLIT2, SLIT3, SLITRK1, SLITRK2, SLITRK3, SLITRK4, SLITRK5, SLITRK6, SLK, SLMAP, SLPI, SLTM, SLU7, SLURP1, SLURP2, SLX1B, SLX4, SLX4IP, SLX9, SMAD1, SMAD2, SMAD3, SMAD4, SMAD5, SMAD6, SMAD7, SMAD9, SMAGP, SMAP, SMAP1, SMAP2
64. SMARCA1, SMARCA2, SMARCA4, SMARCA5, SMARCAD1, SMARCAL1, SMARCB1, SMARCC1, SMARCC2, SMARCD1, SMARCD2, SMARCD3, SMARCE1, SMC1A, SMC1B, SMC2, SMC3, SMC4, SMC5, SMC6, SMCHD1, SMCO1, SMCO3, SMCP, SMCR8, SMDT1, SMG1, SMG5, SMG6, SMG7, SMG8, SMG9, SMIM1, SMIM10, SMIM10L1, SMIM11, SMIM12, SMIM13, SMIM14, SMIM15, SMIM19, SMIM20, SMIM22, SMIM24, SMIM26, SMIM29, SMIM3, SMIM30, SMIM36, SMIM41
65. SMIM5, SMIM7, SMIM8, SMLR1, SMN1, SMNDC1, SMO, SMOC1, SMOC2, SMOX, SMPD1, SMPD2, SMPD3, SMPD4, SMPDL3A, SMPDL3B, SMPX, SMR3A, SMR3B, SMS, SMTN, SMTNL1, SMTNL2, SMU1, SMUG1, SMURF1, SMURF2, SMYD1, SMYD2, SMYD3, SMYD4, SMYD5, SNAI1, SNAI2, SNAI3, SNAP23, SNAP25, SNAP29, SNAP47, SNAP91, SNAPC1, SNAPC2, SNAPC3, SNAPC4, SNAPC5, SNAPIN, SNCA, SNCAIP, SNCB, SNCG
66. SND1, SNED1, SNF8, SNIP1, SNN, SNORC, SNPH, SNRK, SNRNP200, SNRNP25, SNRNP27, SNRNP35, SNRNP40, SNRNP48, SNRNP70, SNRPA, SNRPA1, SNRPB, SNRPB2, SNRPC, SNRPD1, SNRPD2, SNRPD3, SNRPE, SNRPF, SNRPG, SNRPN, SNTA1, SNTB1, SNTB2, SNTG1, SNTG2, SNTN, SNU13, SNUPN, SNURF, SNW1, SNX1, SNX10, SNX11, SNX12, SNX13, SNX14, SNX15, SNX16, SNX17, SNX18, SNX19, SNX2, SNX20
67. SNX21, SNX22, SNX24, SNX25, SNX27, SNX29, SNX29P2, SNX3, SNX30, SNX31, SNX32, SNX33, SNX4, SNX5, SNX6, SNX7, SNX8, SNX9, SOAT1, SOAT2, SOBP, SOCS1, SOCS2, SOCS3, SOCS4, SOCS5, SOCS6, SOCS7, SOD1, SOD2, SOD3, SOHLH1, SOHLH2, SON, SORBS1, SORBS2, SORBS3, SORCS1, SORCS2, SORCS3, SORD, SORL1, SORT1, SOS1, SOS2, SOST, SOSTDC1, SOWAHA, SOWAHB, SOWAHC
68. SOWAHD, SOX1, SOX10, SOX11, SOX12, SOX13, SOX14, SOX15, SOX17, SOX18, SOX2, SOX21, SOX3, SOX30, SOX4, SOX5, SOX6, SOX7, SOX8, SOX9, SP1, SP100, SP110, SP140, SP140L, SP2, SP3, SP4, SP5, SP6, SP7, SP8, SP9, SPA17, SPAAR, SPACA1, SPACA3, SPACA4, SPACA5B, SPACA6, SPACA7, SPACA9, SPACDR, SPADH, SPAG1, SPAG11A, SPAG11B, SPAG16, SPAG17, SPAG4
69. SPAG5, SPAG6, SPAG7, SPAG8, SPAG9, SPAM1, SPANXA1, SPANXB1, SPANXC, SPANXN3, SPANXN4, SPARC, SPARCL1, SPART, SPAST, SPATA13, SPATA16, SPATA17, SPATA18, SPATA19, SPATA2, SPATA20, SPATA22, SPATA24, SPATA2L, SPATA3, SPATA31A1, SPATA31C1, SPATA31C2, SPATA31D1, SPATA31D4, SPATA31E1, SPATA31F1, SPATA31F2P, SPATA31F3, SPATA31G1, SPATA31H1, SPATA31J1, SPATA32, SPATA33, SPATA4, SPATA46, SPATA6, SPATA6L, SPATA7, SPATA9, SPATC1, SPATC1L, SPATS1, SPATS2